Organism: Homo sapiens

Regulation collected from pathway and interaction resources:
RBPJ (Recombining binding protein suppressor of hairless) activates [this gene product] [SIGNOR; PMID 9620850]
Signalling regulators without a cited paper, each activates [this gene product]: KMT2A [Wang]
Binding partners, no direction known: GTF2A1 [HINT, HPRD, HuRI, IntAct, SPIKE, Wang; PMID 12972251, 27007846, 27193682, 30442764, 31110295, 33707221, 33795473, 33902107, 33961781, 36201575, 36424526, 37148879, 38127763, 38604172, 7724559, 8626665, 7958900, 25416956, 31515488, 32296183]; GTF2E1 [HPRD, Wang; PMID 11509574]; GTF2E2 [HINT, Wang; PMID 33795473, 33958484]; HSF1 [HPRD, SPIKE; PMID 11005381, 16189514]; TAF4 [HINT, HPRD, Wang; PMID 11564872, 30442764, 33795473, 33958484, 36201575, 38127763]; TAF5 [HINT, Wang; PMID 33795473]; TAF9 [HINT, Wang; PMID 33795473]; TBPL1 [HINT, HPRD, IntAct, SPIKE; PMID 10570139, 17353931, 33961781, 16189514]

Intercellular roles and location: intracellular

Target: GTF2A2
Identifier: P52657
Protein name: Transcription initiation factor IIA subunit 2